oxyfluorofen
Homo sapiens, Comparative Toxicogenomics Database, MeSH C016027

Oxyfluorofen binds to protein:
- CAT, ERBB2, HPGDS (PMID 32278787)

Oxyfluorofen results in increased activity of protein:
- NFE2L2 (PMID 20143881)

Interactions in context:
- Dihydrotestosterone inhibits the reaction [oxyfluorofen results in increased activity of AR protein] (PMID 15064155)
- oxyfluorofen binds to and results in increased activity of NR1I2 protein (PMID 21115097)
- oxyfluorofen inhibits the reaction [SLC5A5 protein results in increased uptake of Iodides] (PMID 32065294)

Effects on cell and tissue processes:
- oxyfluorofen inhibits the reaction [[SLC5A5 protein results in increased positive regulation of iodide transport] which results in increased uptake of Iodides], in HEK293 Cells (PMID 32065294)
